Reaction: calciol (MNXM1364326) = previtamin D3 (MNXM727723)
Mass and charge balanced.

The same reaction in each source database:
- BiGG: Calciol; (+)-Vitamin D3 = Previtamin D3
- Rhea: previtamin D3 = calciol
- VMH: Previtamin D3 => calciol

Names: Vitamin D3 formation

Source identifiers: BiGG VD3, Rhea 65988, VMH VD3
MetaNetX MNXR105197
